coenzyme M biosynthesis II

Source: MetaCyc pathway diagram

Processes:
1. 3-phospho-L-serine + H+ + sulfite => phosphate + L-cysteate
   catalysed by: cysteate synthase
2. 2-oxoglutarate + L-cysteate => 3-sulfopyruvate + glu
   catalysed by: L-cysteate aminotransferase; SerC
3. 3-sulfopyruvate + H+ => sulfoacetaldehyde + CO2
   catalysed by: sulfopyruvate decarboxylase (ComE, ComD); ComDE (ComE, ComD); MA_3298
4. cys + sulfoacetaldehyde => H+ + 2-(sulfomethyl)thiazolidine-4-carboxylate + H2O
5. A(H2) + H+ + 2-(sulfomethyl)thiazolidine-4-carboxylate => sulfoethylcysteine + A
6. H2O + sulfoethylcysteine => coenzyme M + pyruvate + ammonium

Identifier: PWY-6643
